Left side:
- (R)-3-phenyllactate: CHEBI:11009; formula C9H9O3, charge -1; SMILES O=C([O-])[C@H](O)Cc1ccccc1
- 3 x (R)-lactate: CHEBI:16004; formula C3H5O3, charge -1; SMILES C[C@@H](O)C(=O)[O-]
- 4 x L-leucine [L-leucine zwitterion]: CHEBI:57427; formula C6H13NO2, charge 0; SMILES CC(C)C[C@H]([NH3+])C(=O)[O-]
- 4 x S-adenosyl-L-methionine [S-adenosyl-L-methionine zwitterion]: CHEBI:59789; formula C15H23N6O5S, charge 1; SMILES C[S+](CC[C@H]([NH3+])C(=O)[O-])C[C@H]1O[C@@H](n2cnc3c(N)ncnc32)[C@H](O)[C@@H]1O
- 8 x ATP [ATP(4−)]: CHEBI:30616; formula C10H12N5O13P3, charge -4; SMILES Nc1ncnc2c1ncn2[C@@H]1O[C@H](COP(=O)([O-])OP(=O)([O-])OP(=O)([O-])[O-])[C@@H](O)[C@H]1O
Right side:
- PF1022D: CHEBI:180464; formula C46H72N4O12, charge 0; SMILES CC(C)C[C@H]1C(=O)O[C@H](C)C(=O)N(C)[C@@H](CC(C)C)C(=O)O[C@H](Cc2ccccc2)C(=O)N(C)[C@@H](CC(C)C)C(=O)O[C@H](C)C(=O)N(C)[C@@H](CC(C)C)C(=O)O[C@H](C)C(=O)N1C
- 8 x AMP [adenosine 5'-monophosphate(2−)]: CHEBI:456215; formula C10H12N5O7P, charge -2; SMILES Nc1ncnc2c1ncn2[C@@H]1O[C@H](COP(=O)([O-])[O-])[C@@H](O)[C@H]1O
- 8 x diphosphate [diphosphate(3−)]: CHEBI:33019; formula HO7P2, charge -3; SMILES O=P([O-])([O-])OP(=O)([O-])O
- 8 x H(+) [hydron]: CHEBI:15378; formula H, charge 1; SMILES [H+]
- 4 x S-adenosyl-L-homocysteine [S-adenosyl-L-homocysteine zwitterion]: CHEBI:57856; formula C14H20N6O5S, charge 0; SMILES Nc1ncnc2c1ncn2[C@@H]1O[C@H](CSCC[C@H]([NH3+])C(=O)[O-])[C@@H](O)[C@H]1O
Reaction SMILES (left to right): O=C([O-])[C@H](O)CC1=CC=CC=C1.C[C@@H](O)C(=O)[O-].C[C@@H](O)C(=O)[O-].C[C@@H](O)C(=O)[O-].CC(C)C[C@H]([NH3+])C(=O)[O-].CC(C)C[C@H]([NH3+])C(=O)[O-].CC(C)C[C@H]([NH3+])C(=O)[O-].CC(C)C[C@H]([NH3+])C(=O)[O-].C[S+](CC[C@H]([NH3+])C(=O)[O-])C[C@H]1O[C@@H](N2C=NC3=C2N=CN=C3N)[C@H](O)[C@@H]1O.C[S+](CC[C@H]([NH3+])C(=O)[O-])C[C@H]1O[C@@H](N2C=NC3=C2N=CN=C3N)[C@H](O)[C@@H]1O.C[S+](CC[C@H]([NH3+])C(=O)[O-])C[C@H]1O[C@@H](N2C=NC3=C2N=CN=C3N)[C@H](O)[C@@H]1O.C[S+](CC[C@H]([NH3+])C(=O)[O-])C[C@H]1O[C@@H](N2C=NC3=C2N=CN=C3N)[C@H](O)[C@@H]1O.NC1=NC=NC2=C1N=CN2[C@@H]1O[C@H](COP(=O)([O-])OP(=O)([O-])OP(=O)([O-])[O-])[C@@H](O)[C@H]1O.NC1=NC=NC2=C1N=CN2[C@@H]1O[C@H](COP(=O)([O-])OP(=O)([O-])OP(=O)([O-])[O-])[C@@H](O)[C@H]1O.NC1=NC=NC2=C1N=CN2[C@@H]1O[C@H](COP(=O)([O-])OP(=O)([O-])OP(=O)([O-])[O-])[C@@H](O)[C@H]1O.NC1=NC=NC2=C1N=CN2[C@@H]1O[C@H](COP(=O)([O-])OP(=O)([O-])OP(=O)([O-])[O-])[C@@H](O)[C@H]1O.NC1=NC=NC2=C1N=CN2[C@@H]1O[C@H](COP(=O)([O-])OP(=O)([O-])OP(=O)([O-])[O-])[C@@H](O)[C@H]1O.NC1=NC=NC2=C1N=CN2[C@@H]1O[C@H](COP(=O)([O-])OP(=O)([O-])OP(=O)([O-])[O-])[C@@H](O)[C@H]1O.NC1=NC=NC2=C1N=CN2[C@@H]1O[C@H](COP(=O)([O-])OP(=O)([O-])OP(=O)([O-])[O-])[C@@H](O)[C@H]1O.NC1=NC=NC2=C1N=CN2[C@@H]1O[C@H](COP(=O)([O-])OP(=O)([O-])OP(=O)([O-])[O-])[C@@H](O)[C@H]1O>>CC(C)C[C@H]1C(=O)O[C@H](C)C(=O)N(C)[C@@H](CC(C)C)C(=O)O[C@H](CC2=CC=CC=C2)C(=O)N(C)[C@@H](CC(C)C)C(=O)O[C@H](C)C(=O)N(C)[C@@H](CC(C)C)C(=O)O[C@H](C)C(=O)N1C.NC1=NC=NC2=C1N=CN2[C@@H]1O[C@H](COP(=O)([O-])[O-])[C@@H](O)[C@H]1O.NC1=NC=NC2=C1N=CN2[C@@H]1O[C@H](COP(=O)([O-])[O-])[C@@H](O)[C@H]1O.NC1=NC=NC2=C1N=CN2[C@@H]1O[C@H](COP(=O)([O-])[O-])[C@@H](O)[C@H]1O.NC1=NC=NC2=C1N=CN2[C@@H]1O[C@H](COP(=O)([O-])[O-])[C@@H](O)[C@H]1O.NC1=NC=NC2=C1N=CN2[C@@H]1O[C@H](COP(=O)([O-])[O-])[C@@H](O)[C@H]1O.NC1=NC=NC2=C1N=CN2[C@@H]1O[C@H](COP(=O)([O-])[O-])[C@@H](O)[C@H]1O.NC1=NC=NC2=C1N=CN2[C@@H]1O[C@H](COP(=O)([O-])[O-])[C@@H](O)[C@H]1O.NC1=NC=NC2=C1N=CN2[C@@H]1O[C@H](COP(=O)([O-])[O-])[C@@H](O)[C@H]1O.NC1=NC=NC2=C1N=CN2[C@@H]1O[C@H](CSCC[C@H]([NH3+])C(=O)[O-])[C@@H](O)[C@H]1O.NC1=NC=NC2=C1N=CN2[C@@H]1O[C@H](CSCC[C@H]([NH3+])C(=O)[O-])[C@@H](O)[C@H]1O.NC1=NC=NC2=C1N=CN2[C@@H]1O[C@H](CSCC[C@H]([NH3+])C(=O)[O-])[C@@H](O)[C@H]1O.NC1=NC=NC2=C1N=CN2[C@@H]1O[C@H](CSCC[C@H]([NH3+])C(=O)[O-])[C@@H](O)[C@H]1O.O=P([O-])([O-])OP(=O)([O-])O.O=P([O-])([O-])OP(=O)([O-])O.O=P([O-])([O-])OP(=O)([O-])O.O=P([O-])([O-])OP(=O)([O-])O.O=P([O-])([O-])OP(=O)([O-])O.O=P([O-])([O-])OP(=O)([O-])O.O=P([O-])([O-])OP(=O)([O-])O.O=P([O-])([O-])OP(=O)([O-])O.[H+].[H+].[H+].[H+].[H+].[H+].[H+].[H+]
Status: approved, chemically balanced.

Enzymes curated in Swiss-Prot (1 proteins, 1 organisms):
- Rosellinia sp. (Mycelia sterilia): PF 1022-synthetase (P9WEP7; physiological direction left-to-right; experimental; PMID:10751395)

Literature: PMID:10751395, PMID:19072825

These participants make up RHEA:68764: (R)-3-phenyllactate + 3 (R)-lactate + 4 L-leucine + 4 S-adenosyl-L-methionine + 8 ATP = PF1022D + 8 AMP + 4 S-adenosyl-L-homocysteine + 8 diphosphate + 8 H(+)
Comment: This reaction starts by the activation of the substrate by ATP to form substrate-adenylate. The second step is the ligation of the substrate to the carrier domain of the NRPS (nonribosomal peptide synthetase) enzyme followed by elongation and cyclisation to form the product.
